MNXR130046: aldose reductase

Reaction: H(+) (MNXM1) + 3-methylbenzaldehyde (MNXM4040) + NADPH (MNXM738702) = 3-methylbenzyl alcohol (MNXM3486) + NADP(+) (MNXM5)
Mass and charge balanced.
Compounds:
- H(+) (MNXM1; mnx:PROTON), H, charge 1, SMILES [H+]
- 3-methylbenzaldehyde (MNXM4040; chebi:28476), C8H8O, charge 0, SMILES CC1=CC(C=O)=CC=C1
- NADPH (MNXM738702; chebi:57783), C21H26N7O17P3, charge -4, SMILES NC(=O)C1=CN([C@@H]2O[C@H](COP(=O)([O-])OP(=O)([O-])OC[C@H]3O[C@@H](N4C=NC5=C4N=CN=C5N)[C@H](OP(=O)([O-])[O-])[C@@H]3O)[C@@H](O)[C@H]2O)C=CC1
- 3-methylbenzyl alcohol (MNXM3486; chebi:27995), C8H10O, charge 0, SMILES CC1=CC=CC(CO)=C1
- NADP(+) (MNXM5; chebi:58349), C21H25N7O17P3, charge -3, SMILES NC(=O)C1=CC=C[N+]([C@@H]2O[C@H](COP(=O)([O-])OP(=O)([O-])OC[C@H]3O[C@@H](N4C=NC5=C4N=CN=C5N)[C@H](OP(=O)([O-])[O-])[C@@H]3O)[C@@H](O)[C@H]2O)=C1
EC numbers: 1.1.1.21 (aldose reductase)

The same reaction in each source database:
- SABIO-RK 10791: H+ + NADPH + 3-Methylbenzaldehyde = NADP+ + 3-Methylbenzyl alcohol
